Text mining of the figure suggests these Homo sapiens genes: GPAT4, GPAT3, GPAT2, LPA, AGPAT1, AGPAT3, AGPAT2, MGAT1, MGAT2, PC, DGAT1, DGAT2

Caption: The biosynthesis of TAG begins with the sequential acylation of glycerol-3-phosphate (G-3-P) by sn-1-glycerol-3-phosphate acyltransferase (GPAT) to produce lysophosphatidic acid (LPA) and by acyl-CoA:1-acylglycerol-3-phosphate acyltransferase (AGPAT) to produce phosphatidic acid (PA). G-3-P can also be produced by the oxidation of dihydroxyacetone phosphate (DHAP), and the oxidation of acyl-DHAP produces LPA. PA is hydrolyzed by PA phosphatase (also called lipin) to form diacylglycerol (DAG). A final esterification step by DAG acyltransferase (DGAT) produces triacylglycerol (TAG). PA is also a precursor of CDP-diacylglycerol and the anionic phospholipids phosphatidylglycerol (PG), phosphatidylinositol (PI), and cardiolipin (CL). DAG is a precursor of the phospholipids, phosphatidylcholine (PC), phosphatidylethanolamine (PE), and phosphatidylserine (PS). Acyl-DHAP is the precursor of the ether lipids.
Paper: Mammalian Triacylglycerol Metabolism: Synthesis, Lipolysis and Signaling. Rosalind A. Coleman, et al. Chem Rev. ;111(10):6359-6386. PMC3181269, F1
Pathway figure: Mammalian Triacylglycerol Metabolism: Synthesis, Lipolysis and Signaling
